Organism: Mus musculus
Source: miRTarBase
Content: experimentally tested microRNA to target interactions; genes are those of the organism named

Weak evidence from HITS-CLIP, PMID 19536157 (1):
Madd

Weak evidence from HITS-CLIP, PMID 21258322 (65):
Zyg11b Mpv17 Nav1 Mob3c Hemk2 Ybx1 Dbt Dkc1 Asxl2 Rapgef4 Opa3 Timm17b Zfp553 Gga2 Tmem245 Rprd1a Sass6 Lypla1 Svopl Arhgef9 Rab27a Vps72 Crtc3 Adam28 Nfatc2ip
Mettl2 Samd8 Cd300a Ap5z1 Rpl23 Abcd4 Rad51c Dlgap5 A130010J15Rik Sgpp2 Camk4 Cd8b1 Sap18 Ctsa Ncoa7 Chek2 Ccdc78 Prdm2 Dnal1 Cd300lf Rpl7l1 Gnal Krr1 Aida Kcna4
Bckdk Borcs7 Zmym2 Nucleolin Lhx9 Sfn Ciapin1 Lrrc3 Polr3f Nol10 Veph1 AY074887 Psmb11 Taf1 Cog7

Weak evidence from HITS-CLIP, PMID 23142080 (5):
- Denr (density-regulated protein)
- Gimap1 (GTPase, IMAP family member 1)
- Nbl1 (NBL1, DAN family BMP antagonist)
- Serpine1 (serine (or cysteine) peptidase inhibitor, clade E, member 1)
- Tspyl5 (testis-specific protein, Y-encoded-like 5)

Weak evidence from HITS-CLIP, PMID 23597149 (1):
Slc2a10

Weak evidence from HITS-CLIP, PMID 25083871 (52):
2510002D24Rik 4930579G24Rik 5730455P16Rik Afg3l1 Aoc3 Ca5a Chrnb4 Clmn Dcp2 Ddx55 Dtx3l Eci1 Elf1 F10 Fbxo22 Fsd1l Fxn Gabpb2 Glrx2 Gng2 Hccs Iigp1c Il11 Inip Iws1
Lmbrd1 Mau2 Mtrr Pik3c2a Pla2g2d Pla2g7 Psmd9 Rnf168 Rp2 Slc10a1 Slc23a1 Slc6a2 Smurf2 Sppl2a Taf1a Tcea1 Tns4 Tprkb Ttc9c Uvssa Vsx1 Was Xcr1 Zfp111 Zfp78
Zfp882 Zfp941

microRNA: mmu-miR-3470b
